Eno1b (MGI:MGI:3648653)
Organism: Mus musculus
Type: Gene Ontology causal activity model

Annotated activities:
- Eno1b acts causally upstream of or within glycolytic process [sequence similarity: PMID 23446454]
- Eno1b has phosphopyruvate hydratase activity [sequence similarity: PMID 23446454]
- Eno1b has protein binding; input Pgam2 [physical interaction: PMID 23446454]
- Eno1b has protein binding; input Eno4; occurs in sperm [physical interaction: PMID 23446454]